Regulon: prz1 regulon
Organism: Schizosaccharomyces pombe
Source: Gene Ontology annotations (PomBase)
Regulator gene: SPAC4G8.13c, calcineurin-responsive transcription factor Prz1

Activated targets (2):
- ncs1 (SPAC18B11.04), calcium-binding protein: target of RNA polymerase II cis-regulatory region sequence-specific DNA binding, high-throughput direct assay, PMID 40015273; target of DNA-binding transcription activator activity, RNA polymerase II-specific, direct assay, PMID 20018864
- prz1 (SPAC4G8.13c), calcineurin-responsive transcription factor Prz1: target of RNA polymerase II cis-regulatory region sequence-specific DNA binding, high-throughput direct assay, PMID 40015273; target of DNA-binding transcription activator activity, RNA polymerase II-specific, direct assay, PMID 16928959

Targets with no stated sign (45):
- SPOM_SPAC18B11.03C (SPAC18B11.03c), N-acetyltransferase: target of RNA polymerase II cis-regulatory region sequence-specific DNA binding, high-throughput direct assay, PMID 40015273
- SPOM_SPAC1952.04C (SPAC1952.04c), uncharacterized protein: target of RNA polymerase II cis-regulatory region sequence-specific DNA binding, high-throughput direct assay, PMID 40015273
- gcn5 (SPAC1952.05), SAGA complex histone acetyltransferase catalytic subunit Gcn5: target of RNA polymerase II cis-regulatory region sequence-specific DNA binding, high-throughput direct assay, PMID 40015273
- cpy1 (SPAC19G12.10c), vacuolar carboxypeptidase Y: target of RNA polymerase II cis-regulatory region sequence-specific DNA binding, high-throughput direct assay, PMID 40015273
- SPOM_SPAC1A6.11 (SPAC1A6.11), uncharacterized protein: target of RNA polymerase II cis-regulatory region sequence-specific DNA binding, high-throughput direct assay, PMID 40015273
- pcr1 (SPAC21E11.03c), DNA-binding transcription factor Pcr1: target of RNA polymerase II cis-regulatory region sequence-specific DNA binding, high-throughput direct assay, PMID 40015273
- SPOM_SPAC22F8.03C (SPAC22F8.03c), uncharacterized protein: target of RNA polymerase II cis-regulatory region sequence-specific DNA binding, high-throughput direct assay, PMID 40015273
- SPOM_SPAC26F1.11 (SPAC26F1.11), uncharacterized protein: target of RNA polymerase II cis-regulatory region sequence-specific DNA binding, high-throughput direct assay, PMID 40015273
- SPOM_SPAC27D7.11C (SPAC27D7.11c), But2 family protein: target of RNA polymerase II cis-regulatory region sequence-specific DNA binding, high-throughput direct assay, PMID 40015273
- SPOM_SPAC27E2.11C (SPAC27E2.11c), Schizosaccharomyces specific protein: target of RNA polymerase II cis-regulatory region sequence-specific DNA binding, high-throughput direct assay, PMID 40015273
- eta2 (SPAC31G5.10), RNA polymerase I termination factor, Myb family Eta2: target of RNA polymerase II cis-regulatory region sequence-specific DNA binding, high-throughput direct assay, PMID 40015273
- obr1 (SPAC3C7.14c), NAD(P)H dehydrogenase (quinone): target of RNA polymerase II cis-regulatory region sequence-specific DNA binding, high-throughput direct assay, PMID 40015273
- mug115 (SPAC56F8.14c), protein mug115: target of RNA polymerase II cis-regulatory region sequence-specific DNA binding, high-throughput direct assay, PMID 40015273
- SPOM_SPAC56F8.15 (SPAC56F8.15), uncharacterized protein: target of RNA polymerase II cis-regulatory region sequence-specific DNA binding, high-throughput direct assay, PMID 40015273
- mug10 (SPAC57A10.04), Rho guanine nucleotide exchange factor: target of RNA polymerase II cis-regulatory region sequence-specific DNA binding, high-throughput direct assay, PMID 40015273
- pfl2 (SPAPB15E9.01c), protein Pfl2: target of RNA polymerase II cis-regulatory region sequence-specific DNA binding, high-throughput direct assay, PMID 40015273
- pmc1 (SPAPB2B4.04c), P2 type calcium transporting P-type ATPase Pmc1: target of RNA polymerase II cis-regulatory region sequence-specific DNA binding, high-throughput direct assay, PMID 40015273
- zfs1 (SPBC1718.07c), zinc finger protein: target of RNA polymerase II cis-regulatory region sequence-specific DNA binding, high-throughput direct assay, PMID 40015273
- cnp3 (SPBC1861.01c), centromere protein: target of RNA polymerase II cis-regulatory region sequence-specific DNA binding, high-throughput direct assay, PMID 40015273
- crr1 (SPBC21B10.07), glycosyl hydrolase family Crr1: target of RNA polymerase II cis-regulatory region sequence-specific DNA binding, high-throughput direct assay, PMID 40015273
- pmr1 (SPBC31E1.02c), P-type calcium transport ATPase Pmr1: target of RNA polymerase II cis-regulatory region sequence-specific DNA binding, high-throughput direct assay, PMID 40015273
- hsp16 (SPBC3E7.02c), heat shock protein Hsp16: target of RNA polymerase II cis-regulatory region sequence-specific DNA binding, high-throughput direct assay, PMID 40015273
- SPBC460.02c: target of RNA polymerase II cis-regulatory region sequence-specific DNA binding, high-throughput direct assay, PMID 40015273
- SPOM_SPCC1235.01 (SPCC1235.01), uncharacterized protein: target of RNA polymerase II cis-regulatory region sequence-specific DNA binding, high-throughput direct assay, PMID 40015273
- pmd1 (SPCC663.03), leptomycin transmembrane transporter Pmd1: target of RNA polymerase II cis-regulatory region sequence-specific DNA binding, high-throughput direct assay, PMID 40015273
- psy1 (SPCC825.03c), plasma membrane SNARE Psy1: target of RNA polymerase II cis-regulatory region sequence-specific DNA binding, high-throughput direct assay, PMID 40015273
- SPOM_SPNCRNA.1054 (SPNCRNA.1054), ncRNA: target of RNA polymerase II cis-regulatory region sequence-specific DNA binding, high-throughput direct assay, PMID 40015273
- SPOM_SPNCRNA.1116 (SPNCRNA.1116), ncRNA: target of RNA polymerase II cis-regulatory region sequence-specific DNA binding, high-throughput direct assay, PMID 40015273
- SPOM_SPNCRNA.1540 (SPNCRNA.1540), ncRNA: target of RNA polymerase II cis-regulatory region sequence-specific DNA binding, high-throughput direct assay, PMID 40015273
- SPOM_SPNCRNA.1542 (SPNCRNA.1542), ncRNA: target of RNA polymerase II cis-regulatory region sequence-specific DNA binding, high-throughput direct assay, PMID 40015273
- SPOM_SPNCRNA.1572 (SPNCRNA.1572), ncRNA: target of RNA polymerase II cis-regulatory region sequence-specific DNA binding, high-throughput direct assay, PMID 40015273
- SPOM_SPNCRNA.1672 (SPNCRNA.1672), ncRNA: target of RNA polymerase II cis-regulatory region sequence-specific DNA binding, high-throughput direct assay, PMID 40015273
- SPOM_SPNCRNA.1674 (SPNCRNA.1674), ncRNA: target of RNA polymerase II cis-regulatory region sequence-specific DNA binding, high-throughput direct assay, PMID 40015273
- SPOM_SPNCRNA.253 (SPNCRNA.253), ncRNA: target of RNA polymerase II cis-regulatory region sequence-specific DNA binding, high-throughput direct assay, PMID 40015273
- prl53 (SPNCRNA.53), ncRNA: target of RNA polymerase II cis-regulatory region sequence-specific DNA binding, high-throughput direct assay, PMID 40015273
- SPOM_SPNCRNA.540 (SPNCRNA.540), ncRNA: target of RNA polymerase II cis-regulatory region sequence-specific DNA binding, high-throughput direct assay, PMID 40015273
- SPOM_SPNCRNA.684 (SPNCRNA.684), ncRNA: target of RNA polymerase II cis-regulatory region sequence-specific DNA binding, high-throughput direct assay, PMID 40015273
- SPOM_SPNCRNA.685 (SPNCRNA.685), ncRNA: target of RNA polymerase II cis-regulatory region sequence-specific DNA binding, high-throughput direct assay, PMID 40015273
- SPOM_SPNCRNA.792 (SPNCRNA.792), ncRNA: target of RNA polymerase II cis-regulatory region sequence-specific DNA binding, high-throughput direct assay, PMID 40015273
- SPOM_SPNCRNA.794 (SPNCRNA.794), ncRNA: target of RNA polymerase II cis-regulatory region sequence-specific DNA binding, high-throughput direct assay, PMID 40015273
- SPOM_SPNCRNA.872 (SPNCRNA.872), ncRNA: target of RNA polymerase II cis-regulatory region sequence-specific DNA binding, high-throughput direct assay, PMID 40015273
- SPOM_SPNCRNA.873 (SPNCRNA.873), ncRNA: target of RNA polymerase II cis-regulatory region sequence-specific DNA binding, high-throughput direct assay, PMID 40015273
- SPOM_SPNCRNA.954 (SPNCRNA.954), ncRNA: target of RNA polymerase II cis-regulatory region sequence-specific DNA binding, high-throughput direct assay, PMID 40015273
- SPOM_SPNCRNA.995 (SPNCRNA.995), ncRNA: target of RNA polymerase II cis-regulatory region sequence-specific DNA binding, high-throughput direct assay, PMID 40015273
- SPOM_SPNCRNA.996 (SPNCRNA.996), ncRNA: target of RNA polymerase II cis-regulatory region sequence-specific DNA binding, high-throughput direct assay, PMID 40015273
